# Heptabarbital
KEGG compound C17725

[Properties]
Formula: C13H18N2O3
Exact mass: 250.1317
Mol weight: 250.29

[Classification]
Anatomical Therapeutic Chemical (ATC) classification > N NERVOUS SYSTEM > N05 PSYCHOLEPTICS > N05C HYPNOTICS AND SEDATIVES > N05CA Barbiturates, plain > N05CA11 Heptabarbital

[Comment]
ATC code: N05CA11

[Cross-references]
CAS: 509-86-4
PubChem: 96024055
NIKKAJI: J6.256A
